L-histidine(out) + ATP + H2O = L-histidine(in) + ADP + phosphate + H(+)
Rhea reaction RHEA:29891

Participants:
- L-histidine [L-histidine zwitterion] (outside): CHEBI:57595; formula C6H9N3O2, charge 0; SMILES [NH3+][C@@H](Cc1c[nH]cn1)C(=O)[O-]
- ATP [ATP(4−)]: CHEBI:30616; formula C10H12N5O13P3, charge -4; SMILES Nc1ncnc2c1ncn2[C@@H]1O[C@H](COP(=O)([O-])OP(=O)([O-])OP(=O)([O-])[O-])[C@@H](O)[C@H]1O
- H2O [water]: CHEBI:15377; formula H2O, charge 0; SMILES O
- L-histidine [L-histidine zwitterion] (inside): CHEBI:57595; formula C6H9N3O2, charge 0; SMILES [NH3+][C@@H](Cc1c[nH]cn1)C(=O)[O-]
- ADP [ADP(3−)]: CHEBI:456216; formula C10H12N5O10P2, charge -3; SMILES Nc1ncnc2c1ncn2[C@@H]1O[C@H](COP(=O)([O-])OP(=O)([O-])[O-])[C@@H](O)[C@H]1O
- phosphate [hydrogenphosphate]: CHEBI:43474; formula HO4P, charge -2; SMILES O=P([O-])([O-])O
- H(+) [hydron]: CHEBI:15378; formula H, charge 1; SMILES [H+]
Reaction SMILES (left to right): [NH3+][C@@H](CC1=CNC=N1)C(=O)[O-].NC1=NC=NC2=C1N=CN2[C@@H]1O[C@H](COP(=O)([O-])OP(=O)([O-])OP(=O)([O-])[O-])[C@@H](O)[C@H]1O.[H]O[H]>>[NH3+][C@@H](CC1=CNC=N1)C(=O)[O-].NC1=NC=NC2=C1N=CN2[C@@H]1O[C@H](COP(=O)([O-])OP(=O)([O-])[O-])[C@@H](O)[C@H]1O.O=P([O-])([O-])O.[H+]
Status: approved, transport across a membrane, chemically balanced.
Gene Ontology function: GO:0015426 ATPase-coupled polar amino acid-transporter activity
Cross-references: EcoCyc ABC-14-RXN; MetaCyc ABC-14-RXN
Specific form of: a polar amino acid(out) + ATP + H2O = a polar amino acid(in) + ADP + phosphate + H(+) (RHEA:14673)

Enzymes curated in Swiss-Prot (4 proteins, 4 organisms):
- Escherichia coli (strain K12): hisP, Histidine/lysine/arginine/ornithine transport ATP-binding protein HisP (P07109; physiological direction left-to-right; by similarity)
- Pseudomonas aeruginosa (strain ATCC 15692 / DSM 22644 / CIP 104116 / JCM 14847 / LMG 12228 / 1C / PRS 101 / PAO1): hisP, Histidine transport ATP-binding protein HisP (Q9HZS1; physiological direction left-to-right; by similarity)
- Rhizobium meliloti (Ensifer meliloti) (Sinorhizobium meliloti): hutV, High-affinity histidine transport system ATP-binding protein HutV (Q9KKE1; physiological direction left-to-right; curator inference; PMID:10850986)
- Salmonella typhimurium (strain LT2 / SGSC1412 / ATCC 700720): hisP, Histidine/lysine/arginine/ornithine transport ATP-binding protein HisP (P02915; physiological direction left-to-right; curator inference; PMID:7050725, PMID:9520394)

Literature: PMID:9346917
